Compound: Mefentanyl
KEGG compound C22793
Also called: 3-Methylfentanyl; N-(3-Methyl-1-phenethyl-4-piperidyl)propionanilide

Properties
  Formula: C23H30N2O
  Exact mass: 350.2358
  Mol weight: 350.50

Classification
  Narcotics and psychotropics in Japan [br08308.html] > Narcotics by Cabinet Order Article 1 (163 substances)

Cross-references
  CAS: 42045-86-3
  PubChem: 497620148
